PTPN21
Organism: Homo sapiens

Complexes listed under this subunit:
PTPN21 x2 [PDB; PDB:8gxe, PDB:8gvl]